Set: LEC2_CONFIRMED_AND_UNCONFIRMED
Species: Arabidopsis thaliana
Database: PlantGSEA
Description: Confirmed and Unconfirmed target genes of transcription factor: LEC2

Confirmed and Unconfirmed target genes of transcription factor: LEC2 according to Yilmaz et al: AGRIS: the Arabidopsis Gene Regulatory Information Server, an update. Nucleic acids research 2011, 39(Database issue):D1118-1122
Authors: Xijin Ge
Collection: TF

Genes (15):
SESA1, SESA5, SESA3, SESA2, AGL15, OLEO1, HSD1, AT1G65090, AT3G01570, IAA30, CRA1, AT3G54940, LBD40, SESA4, EEL
